Coenzyme A biosynthesis in Neisseria meningitidis serogroup A / serotype 4A (strain DSM 15465 / Z2491)

Class: Cofactor biosynthesis

Sub-pathway: CoA from (R)-pantothenate
Step 1 of 5: Bifunctional enzyme BirA/CoaX, gene birA/coaX (NMA0357), UniProt Q9JWI7, EC 6.3.4.15, 2.7.1.33
  biotin + L-lysyl-[protein] + ATP = N(6)-biotinyl-L-lysyl-[protein] + AMP + diphosphate + H(+) [RHEA:11756]
  (R)-pantothenate + ATP = (R)-4'-phosphopantothenate + ADP + H(+) [RHEA:16373]
  Cofactors: NH4(+), K(+)
  Location: Cytoplasm
Step 4 of 5: Phosphopantetheine adenylyltransferase, gene coaD (NMA0421), UniProt P63816, EC 2.7.7.3
  (R)-4'-phosphopantetheine + ATP + H(+) = 3'-dephospho-CoA + diphosphate [RHEA:19801]
  Cofactors: Mg(2+)
  Location: Cytoplasm
  Evidence for the pathway: by sequence model
Step 5 of 5: Dephospho-CoA kinase, gene coaE (NMA2157), UniProt Q9JSS4, EC 2.7.1.24
  3'-dephospho-CoA + ATP = ADP + CoA + H(+) [RHEA:18245]
  Location: Cytoplasm
  Function: Catalyzes the phosphorylation of the 3'-hydroxyl group of dephosphocoenzyme A to form coenzyme A.
  Evidence for the pathway: by sequence model
